MNXR200485: reaction in the MetaNetX namespace

Reaction: acetyl-CoA + 8 malonyl-CoA + a holo [SphB polyketide synthase] + 21 H(+) + 13 NADPH = 8 CO2 + 3-hydroxyoctadeca-4,10-dienoyl-[SphB polyketide synthase] + 13 NADP(+) + 9 CoA + 7 H2O
Mass and charge balanced.
EC numbers: 2.3.1

The same reaction in each source database:
- MetaCyc RXN-24027: a holo [SphB polyketide synthase] + acetyl-CoA + 8 malonyl-CoA + 13 NADPH + 21 H+ => 3-hydroxyoctadeca-4,10-dienoyl-[SphB polyketide synthase] + 9 coenzyme A + 8 CO2 + 7 H2O + 13 NADP+
